beta-peltatin (cpd25513) in ModelSEED biochemistry

formula C22H22O8, charge 0, mass 414.0; SMILES COc1cc([C@@H]2c3cc4c(c(O)c3C[C@H]3COC(=O)[C@@H]32)OCO4)cc(OC)c1OC; InChIKey HLBPOYVRLSXWJJ-PDSMFRHLSA-N

MetaCyc CPD-8960

Formed in:
- NADPH + O2 + H+ + Deoxypodophyllotoxin => H2O + NADP + beta-peltatin (rxn25113, EC 1.14.13.-)
- O2 + Deoxypodophyllotoxin + Reduced flavin <=> H2O + H+ + Flavin + beta-peltatin (rxn46660)
Consumed in:
- S-Adenosyl-L-methionine + beta-peltatin <=> S-Adenosyl-homocysteine + H+ + beta-Peltatin A methyl ether (rxn25114, EC 2.1.1.-)